A drug

[Properties]
- Formula: C16H12Cl2N2O2
- Exact mass: 334.0276
- Mol weight: 335.18

[Efficacy]
- Sedative-hypnotic

[Pathways of the targets]
- Neuroactive ligand-receptor interaction (hsa04080)
- GABAergic synapse (hsa04727)

[Class]
- Neuropsychiatric agent
- DG01835  Benzodiazepine sedative-hypnotics
- DG03202  Hypnotic
- DG01567  GABA-A receptor agonist

The drug described above: Lormetazepam (JAN/USAN/INN)
KEGG drug D01657
Also called: Loramet (TN)

[Classification]
- Anatomical Therapeutic Chemical (ATC) classification > N NERVOUS SYSTEM > N05 PSYCHOLEPTICS > N05C HYPNOTICS AND SEDATIVES > N05CD Benzodiazepine derivatives > N05CD06 Lormetazepam
- Therapeutic category of drugs in Japan > 1  Agents affecting nervous system and sensory organs > 11  Agents affecting central nervous system > 112  Hypnotics and sedatives, anxiolytics > 1124  Benzodiazepins
- Drug groups > Neuropsychiatric agent > DG01835  Benzodiazepine sedative-hypnotics
- Drug groups > Neuropsychiatric agent > DG03202  Hypnotic
- Drug groups > Neuropsychiatric agent > DG01567  GABA-A receptor agonist
- Target-based classification of drugs > Ion channels > Ligand-gated ion channels > GABA (ionotropic) > GABR
- Narcotics and psychotropics in Japan [br08308.html] > Psychotropics by Cabinet order Article 3 (78 substances)

[Comment]
- Benzodiazepine derivative
- Therapeutic category: 1124
- ATC code: N05CD06
- Product: D01657<JP>

[Cross-references]
- CAS: 848-75-9
- PubChem: 7848720
- ChEBI: 52993
- LigandBox: D01657
- J-GLOBAL: J7.142K
